Regulon: T-box(His) regulon
Species: Streptococcus gordonii str. Challis substr. CH1
Database: RegPrecise 3
Biological process: Amino acid metabolism
Effector: His-tRNA
Regulator family: RF00230
Regulog: T-box(His) - Streptococcaceae
Regulator type: RNA regulatory element
Size: 13 genes in 2 operons
Method: comparative genomics reconstruction; positions are relative to the first gene's start codon

Regulated operons:
Operon hisC-hisZ-hisG-hisD-hisB-hisH-hisA-hisF-hisI-hisE-hisK
  Element: ATCGAAAGCGATGAG... at -386 (score 69.9)
  hisC (SGO_1411): Histidinol-phosphate aminotransferase (EC 2.6.1.9)
  hisZ (SGO_1410): ATP phosphoribosyltransferase regulatory subunit (EC 2.4.2.17)
  hisG (SGO_1409): ATP phosphoribosyltransferase catalytic subunit (EC 2.4.2.17)
  hisD (SGO_1408): Histidinol dehydrogenase (EC 1.1.1.23)
  hisB (SGO_1407): Imidazoleglycerol-phosphate dehydratase (EC 4.2.1.19)
  hisH (SGO_1406): Imidazole glycerol phosphate synthase amidotransferase subunit (EC 2.4.2.-)
  hisA (SGO_1405): Phosphoribosylformimino-5-aminoimidazole carboxamide ribotide isomerase (EC 5.3.1.16)
  hisF (SGO_1404): Imidazole glycerol phosphate synthase cyclase subunit (EC 4.1.3.-)
  hisI (SGO_1403): Phosphoribosyl-AMP cyclohydrolase (EC 3.5.4.19)
  hisE (SGO_1402): Phosphoribosyl-ATP pyrophosphatase (EC 3.6.1.31)
  hisK (SGO_1401): Histidinol-phosphatase (EC 3.1.3.15)
Operon SGO_0637-SGO_0638
  Element: TATGTTCATCAGAGG... at -314 (score 51.7)
  SGO_0637: Acetyltransferase (EC 2.3.1.-)
  SGO_0638: hypothetical protein
